phosphatidylcholine biosynthesis V (MetaCyc pathway; reactions matched in BKMS-react)

- phosphatidylethanolamine N-methyltransferase (EC 2.1.1.17) [Homo sapiens PEMT; Mus musculus Pemt; Saccharomyces cerevisiae S288C CHO2, OPI3]: S-adenosyl-L-methionine + phosphatidylethanolamine = S-adenosyl-L-homocysteine + phosphatidyl-N-methylethanolamine
   note: natural substrates
   ids: KEGG R02056; MetaCyc 2.1.1.17-RXN; SABIO-RK 2073; BRENDA BR43883
- phosphatidyl-N-methylethanolamine N-methyltransferase (EC 2.1.1.71) [Homo sapiens PEMT; Mus musculus Pemt; Saccharomyces cerevisiae S288C OPI3; Arabidopsis thaliana PLMT]; phosphoethanolamine N-methyltransferase (EC 2.1.1.103) [Arabidopsis thaliana NMT1, NMT2, NMT3]; methylene-fatty-acyl-phospholipid synthase (EC 2.1.1.16); phosphatidylethanolamine N-methyltransferase (EC 2.1.1.17) [Homo sapiens PEMT; Mus musculus Pemt; Saccharomyces cerevisiae S288C CHO2, OPI3]: S-adenosyl-L-methionine + phosphatidyl-N-methylethanolamine = S-adenosyl-L-homocysteine + phosphatidyl-N-dimethylethanolamine
   note: subsequently R01320; natural substrates
   ids: KEGG R03424; MetaCyc 2.1.1.71-RXN; SABIO-RK 3222; BRENDA BR43914
- phosphatidyl-N-methylethanolamine N-methyltransferase (EC 2.1.1.71) [Homo sapiens PEMT; Mus musculus Pemt; Saccharomyces cerevisiae S288C OPI3; Arabidopsis thaliana PLMT]; methylene-fatty-acyl-phospholipid synthase (EC 2.1.1.16); phosphatidylethanolamine N-methyltransferase (EC 2.1.1.17) [Homo sapiens PEMT; Mus musculus Pemt; Saccharomyces cerevisiae S288C CHO2, OPI3]: S-adenosyl-L-methionine + phosphatidyl-N,N-dimethylethanolamine = S-adenosyl-L-homocysteine + phosphatidylcholine
   note: natural substrates
   ids: KEGG R01320; MetaCyc RXN4FS-2; SABIO-RK 1534; BRENDA BS319863
Gene names in square brackets are Swiss-Prot proteins with that EC number.